Troponin, slow skeletal muscle

Organism: Homo sapiens

Subunits:
Troponin C, skeletal muscle (TNNC2, UniProt P02585). Troponin is the central regulatory protein of striated muscle contraction. Tn consists of three components:Tn-I which is the inhibitor of actomyosin ATPase, Tn-T which contains the binding site for tropomyosin and Tn-C. The binding of calcium to Tn-C abolishes the inhibitory action of Tn on actin filaments
Troponin I, slow skeletal muscle (TNNI1, UniProt P19237). Troponin I is the inhibitory subunit of troponin, the thin filament regulatory complex which confers calcium-sensitivity to striated muscle actomyosin ATPase activity
Troponin T, slow skeletal muscle (TNNT1, UniProt P13805). Troponin T is the tropomyosin-binding subunit of troponin, the thin filament regulatory complex which confers calcium-sensitivity to striated muscle actomyosin ATPase activity